Snx17 (MGI:MGI:2387801)
GO-CAM causal activity model. Organism: Mus musculus.

Annotated activities:
- Snx17 acts causally upstream of or within kidney development [PMID 27002738]
- Snx17 acts causally upstream of or within aorta development [PMID 25807483]
- Snx17 acts causally upstream of or within cardiac septum development [PMID 25807483]
- Snx17 acts causally upstream of or within coronary vasculature development [PMID 25807483]
- Snx17 acts causally upstream of or within receptor-mediated endocytosis [PMID 12169628]
- Snx17 has protein binding; input Lrp8 [PMID 12169628]
- Snx17 has protein binding; input Ldlr [PMID 12169628]
Other statements:
- Snx17 (located in cytoplasm) [PMID 12169628]
- Snx17 (located in endosome membrane) [PMID 23382219]
- Snx17 (located in endosome) [PMID 23382219]
- Snx17 (part of protein-containing complex) [PMID 23382219]